# HHV7 G-protein coupled receptor homolog U51
KEGG ortholog K23434
Symbol: HHV7-U51

[Pathways]
* Viral protein interaction with cytokine and cytokine receptor (map04061)

[Functional classification]
* KEGG Orthology (KO) > Brite Hierarchies > Viral protein families > Viral proteins
* Viral proteins > dsDNA viruses > Human herpesvirus 7
* Viral network perturbations [br03223.html] > Cytokine-cytokine receptor interaction

[References]
* Tadagaki K et al. Reciprocal roles of cellular chemokine receptors and human herpesvirus 7-encoded chemokine receptors, U12 and U51. J Gen Virol 88:1423-8 (2007) doi:10.1099/vir.0.82665-0
